MetaCyc pathway: superpathway of L-alanine biosynthesis

6 reactions in ModelSEED biochemistry, ordered through shared intermediates.

1. rxn00903 | L-Valine:2-oxoglutarate aminotransferase | 2-Oxoglutarate + L-Valine <=> L-Glutamate + 3-Methyl-2-oxobutanoate | EC 2.6.1.42, 2.6.1.6
2. rxn00191 | L-Alanine:2-oxoglutarate aminotransferase | 2-Oxoglutarate + L-Alanine <=> Pyruvate + L-Glutamate | EC 2.6.1.2; dG'0 0.2 +/- 0.2 kcal/mol (openTECR)
3. rxn00904 | L-Valine:pyruvate aminotransferase | Pyruvate + L-Valine <=> L-Alanine + 3-Methyl-2-oxobutanoate | EC 2.6.1.66
4. rxn00283 | alanine racemase | L-Alanine <=> D-Alanine | EC 5.1.1.1; dG'0 -0.0 +/- 0.1 kcal/mol (openTECR)
5. rxn26037 | IscS | L-Cysteine + L-Cysteine-Desulfurases <=> L-Alanine + H+ + Persulfurated-L-cysteine-desulfurases | EC 2.8.1.7
6. rxn42413 | L-cysteine:[enzyme cysteine] sulfurtransferase | L-Cysteine + L-Cysteine-Desulfurases <=> L-Alanine + C15812

Classes: Proteinogenic Amino Acid Biosynthesis; Amino Acid Biosynthesis

Contains: L-alanine biosynthesis I; L-alanine biosynthesis II; L-alanine biosynthesis III; L-alanine degradation III